Relations of Homo sapiens RAB40C in Comparative Toxicogenomics Database, through Pathway Commons
Gene-to-gene relations here were derived automatically, often by joining two papers through a shared chemical. They need not mean that one gene acts on the other.

RAB40C is affected by 17beta-estradiol [PMID 19429434]; Arsenic [PMID 25304211]; CGP 52608 [PMID 28238834]; N(alpha)-methyl-L-tryptophan [PMID 31054353]; aflatoxin B1 [PMID 30157460]; benzo[a]pyrene [PMID 30157460]; benzo[a]pyrene diol epoxide I [PMID 19150397]; bisphenol A [PMID 31601247]; butan-1-ol [PMID 29432896]; copper(II) sulfate [PMID 19549813]; formaldehyde [PMID 18045764]; fulvestrant [PMID 31601247]; methotrexate [PMID 24449571]; paracetamol [PMID 26690555]; raloxifene hydrochloride [PMID 19429434]; tamoxifen [PMID 19429434]; temozolomide [PMID 31758290]; urethane [PMID 28818685]; valproic acid [PMID 23179753, 24935251, 25979313].
RAB40C is in a complex with RORA.